Candidate Homo sapiens genes, from OCR of the figure and alias matching: CP, C5AR1, C3, CD59, BCR, CR1, CR2, C4B, LPO

Caption: A. Complement activation on diseased host surfaces involves diverse recognition molecules and initiation mechanisms that underlie three distinct activation pathways operating either in parallel or independently of each other. Briefly, binding of C1 to antigen-antibody complexes (e.g. in autoimmune pathologies) triggers the classical pathway (CP), while binding of MBL/ficolin or properdin to target surfaces, via recognition of distinct molecular patterns, initiates the lectin pathway (LP) and alternative pathway (AP), respectively. Irrespective of their initiating trigger, all pathways converge at the proteolytic activation of C3, the central component of the cascade. Assembly of C3 convertases via any of the three aforementioned activation pathways promotes surface opsonization by C3 fragment deposition mainly through an AP-mediated amplification loop, and also leads to effector generation (e.g. C3a anaphylatoxin release). C3 activation is the prerequisite for the downstream activation of the lytic pathway that begins with the cleavage of C5 and culminates in the assembly of the cell-perforating MAC. Both fluid-phase and surface-bound complement regulators (e.g. factor H, CR1, MCP) promote the factor I-mediated degradation of C3b into bioactive fragments that mediate a plethora of immunomodulatory functions in health and disease (including inflammatory signaling, phagocytic activation and modulation of adaptive immune responses). Cleavage of the central complement components C3 and C5 by their respective convertases results in the generation of the anaphylatoxins C3a and C5a that, through interaction with their cognate receptors (C3aR, C5aR1), trigger potent inflammatory signaling and chemotactic responses in a variety of myeloid and non-myeloid cell types. B. Therapeutic modulation of complement using the peptidic C3-targeted inhibitor compstatin: Compstatin acts as a highly selective protein-protein interaction inhibitor. Binding of compstatin to native C3 and also to C3b-containing convertases results in potent and broad complement inhibition through abrogation of C3 activation and AP-mediated amplification of C3 cleavage. The lack of C3b deposition also prevents C5 convertase assembly and downstream effector generation (e.g. C5a, MAC). The complement inhibitory action of compstatin is exerted regardless of the upstream trigger or complement pathway (CP, LP, AP) involved. C. Therapeutic intervention at different steps of the complement cascade affords distinct benefits and limitations to each targeting approach. Intervention at the early stages of complement initiation, such as inhibition of C1s and MASPs by C1-INH, affords effective blockade of the CP and LP, while letting the alternative pathway operate and preserve its homeostatic and immune surveillance functions. However, upstream inhibition may also still allow amplification of potentially harmful activation on diseased tissue. C3 interception using peptidic inhibitors of the compstatin family results in abrogation of C3 activation by the convertases, inhibition of AP-mediated amplification and downstream effector generation. However, compstatin does not affect initial activation of the AP through the ‘C3 tick-over’ mechanism and also allows for C4b generation through upstream activation of the CP and LP. Therefore compstatin treatment may still allow for residual opsonic activity and complement-mediated immune surveillance. Finally, C5 blockade selectively targets the lytic pathway of complement abrogating C5 activation and generation of detrimental downstream effectors (i.e. C5a, MAC), while leaving intact upstream activation pathways including C3 activation and the AP-mediated amplification loop.Abbreviations: BCR, B-cell receptor; CR1 complement receptor type 1; CR2, complement receptor type 2; CP, classical pathway, AP, alternative pathway; LP, lectin pathway; MBL, mannose-binding lectin; MASP, MBL-associated serine protease; MCP, membrane cofactor protein; DAF, decay-accelerating factor; CR’s complement receptors;
Paper: Compstatin: a C3-targeted complement inhibitor reaching its prime for bedside intervention. Dimitrios C. Mastellos, et al. Eur J Clin Invest. ;45(4):423-440. PMC4380746, F1
Pathway figure: Compstatin: a C3-targeted complement inhibitor reaching its prime for bedside intervention
